Nupr1 (MGI:MGI:1891834)
Organism: Mus musculus
Type: Gene Ontology causal activity model

Annotated activities:
- Nupr1 has chromatin binding [PMID 19723804]
- Nupr1 acts causally upstream of or within positive regulation of apoptotic process [PMID 11896600]
- Nupr1 acts causally upstream of or within protein-containing complex assembly [PMID 19723804]
- Nupr1 acts causally upstream of or within intrinsic apoptotic signaling pathway in response to DNA damage by p53 class mediator (occurs in fibroblast) [PMID 11896600]
- Nupr1 acts causally upstream of or within protein acetylation [PMID 19723804]
- Nupr1 acts causally upstream of or within acute inflammatory response [PMID 14660681]
- Nupr1 acts causally upstream of or within skeletal muscle cell differentiation [PMID 19723804]
- Nupr1 acts causally upstream of or within regulation of female gonad development [PMID 18495683]
- Nupr1 acts causally upstream of or within negative regulation of fibroblast proliferation [PMID 11896600]
- Nupr1 acts causally upstream of or within response to toxic substance [PMID 14660681]
- Nupr1 acts causally upstream of or within male gonad development (results in development of testis) [PMID 18495683]
- Nupr1 acts causally upstream of or within negative regulation of cell cycle [PMID 19723804]
- Nupr1 acts causally upstream of or within positive regulation of protein modification process [PMID 19723804]
- Nupr1 has protein binding; input Ep300 [PMID 19723804]
- Nupr1 has protein binding; input Ddx5 [PMID 19723804]
- Nupr1 has protein binding; input Myod1 [PMID 19723804]